# C8x-C8y:*-O1a:C8x+C8y-C8x+C8y; C8y-C8y:N4x+*-*+O1a:C8x+C8y-C8y+C8y; N4x-N1a:C8y-*:C8y-C8y
KEGG reaction class RC01370 (atom-type changes at the reaction centre, the different atoms and the matched atoms)

## Substrate-product pairs
  Carbazole / 2'-Aminobiphenyl-2,3-diol

## Reactions
  Carbazole + NADPH + H+ + Oxygen <=> 2'-Aminobiphenyl-2,3-diol + NADP+ (R09512)
  Carbazole + Oxygen + NADH + H+ <=> 2'-Aminobiphenyl-2,3-diol + NAD+ (R05414)

## Pathways
  Dioxin degradation (rn00621)
  Metabolic pathways (rn01100)
  Microbial metabolism in diverse environments (rn01120)
  Degradation of aromatic compounds (rn01220)

## Orthologs
  carbazole 1,9a-dioxygenase [EC:1.14.12.22] (K15751)
  carbazole 1,9a-dioxygenase ferredoxin component (K15752)
  carbazole 1,9a-dioxygenase ferredoxin reductase component (K15753)
